RHEA:28194: (S)-sulfolactate dehydrogenase

Enzyme classification: EC 1.1.1.310, (S)-sulfolactate dehydrogenase
Equation: (2S)-3-sulfolactate + NAD(+) = 3-sulfopyruvate + NADH + H(+)
Left side:
- (2S)-3-sulfolactate [(S)-3-sulfonatolactate(2−)]: CHEBI:61289; formula C3H4O6S, charge -2; SMILES O=C([O-])[C@H](O)CS(=O)(=O)[O-]
- NAD(+) [NAD(1−)]: CHEBI:57540; formula C21H26N7O14P2, charge -1; SMILES NC(=O)c1ccc[n+]([C@@H]2O[C@H](COP(=O)([O-])OP(=O)([O-])OC[C@H]3O[C@@H](n4cnc5c(N)ncnc54)[C@H](O)[C@@H]3O)[C@@H](O)[C@H]2O)c1
Right side:
- 3-sulfopyruvate [3-sulfonatopyruvate(2−)]: CHEBI:57940; formula C3H2O6S, charge -2; SMILES O=C([O-])C(=O)CS(=O)(=O)[O-]
- NADH [NADH(2−)]: CHEBI:57945; formula C21H27N7O14P2, charge -2; SMILES NC(=O)C1=CN([C@@H]2O[C@H](COP(=O)([O-])OP(=O)([O-])OC[C@H]3O[C@@H](n4cnc5c(N)ncnc54)[C@H](O)[C@@H]3O)[C@@H](O)[C@H]2O)C=CC1
- H(+) [hydron]: CHEBI:15378; formula H, charge 1; SMILES [H+]
Reaction SMILES (left to right): O=C([O-])[C@H](O)CS(=O)(=O)[O-].NC(=O)C1=CC=C[N+]([C@@H]2O[C@H](COP(=O)([O-])OP(=O)([O-])OC[C@H]3O[C@@H](N4C=NC5=C4N=CN=C5N)[C@H](O)[C@@H]3O)[C@@H](O)[C@H]2O)=C1>>O=C([O-])C(=O)CS(=O)(=O)[O-].NC(=O)C1=CN([C@@H]2O[C@H](COP(=O)([O-])OP(=O)([O-])OC[C@H]3O[C@@H](N4C=NC5=C4N=CN=C5N)[C@H](O)[C@@H]3O)[C@@H](O)[C@H]2O)C=CC1.[H+]
Status: approved, chemically balanced.
Gene Ontology function: GO:0102155 S-sulfolactate dehydrogenase activity
Cross-references: KEGG R05693; MetaCyc RXN-11689

Enzymes curated in Swiss-Prot (1 proteins, 1 organisms):
- Chromohalobacter israelensis (strain ATCC BAA-138 / DSM 3043 / CIP 106854 / NCIMB 13768 / 1H11) (Chromohalobacter salexigens): slcC, (S)-sulfolactate dehydrogenase (Q1QWN6; experimental; PMID:20007648)

Literature: PMID:20007648
